cellobiose 6-phoshate (cpd02760) in ModelSEED biochemistry

formula C12H21O14P, charge -2, mass 421.0; SMILES O=P([O-])([O-])OC[C@H]1O[C@@H](O[C@H]2[C@H](O)[C@@H](O)[C@H](O)O[C@@H]2CO)[C@H](O)[C@@H](O)[C@@H]1O; InChIKey ITPHOIFCAFNCLL-QRZGKKJRSA-L

Synonyms: 6-Phospho-beta-D-glucosyl-(1,4)-D-glucose; 6-phospho-beta-D-glucoside-(1,4)-D-glucose; 6-phospho-beta-D-glucosyl-(1,4)-D-glucose; 6-phospho-beta-D-glucosyl-(1,4)-beta-D-glucose; Cellobiose 6-phosphate; beta-D-cellobiose 6'-phosphate; beta-D-cellobiose-6'-p; cellobiose-6-p

KEGG C04534; MetaCyc CPD-507; BiGG cellb6p

Formed in:
- ATP + CELB <=> ADP + H+ + cellobiose 6-phoshate (rxn01049, EC 2.7.1.85)
- Phosphoenolpyruvate [inside] + CELB [outside] => Pyruvate [inside] + cellobiose 6-phoshate [inside] (rxn05518)
- ATP + alpha-Cellobiose <=> ADP + H+ + cellobiose 6-phoshate (rxn15195, EC 2.7.1.85)
- ATP + beta-Cellobiose <=> ADP + H+ + cellobiose 6-phoshate (rxn15196, EC 2.7.1.85)
- Phosphoenolpyruvate [inside] + beta-Cellobiose [outside] => Pyruvate [inside] + cellobiose 6-phoshate [inside] (rxn29063)
- H+ [inside] + beta-Cellobiose [outside] + PTSH-PHOSPHORYLATED [inside] <=> cellobiose 6-phoshate [inside] + Protein-Histidines [inside] (rxn41253, EC 2.7.1.205)
Consumed in:
- H2O + cellobiose 6-phoshate => D-Glucose + D-glucose-6-phosphate (rxn00608, EC 3.2.1.86)
- H2O + cellobiose 6-phoshate <=> beta-D-Glucose + beta-D-Glucose 6-phosphate (rxn15078, EC 3.2.1.86)